# The Voltage-gated Ion Channel (VIC) Superfamily (TC 1.A.1) (part 3 of 6)

Transporter Classification Database family. Class 1: Channels/Pores; subclass 1.A: α-Type Channels. Superfamily: VIC Superfamily. 287 transport systems.

1.A.1.5.33  Hyperpolarization-gated and cyclic nucleotide regulated K+ channel of 638 aas and 6 TMSs, HCN2, present in the flagellum of sea urchin sperm (Galindo et al. 2005). See also TC# 1.A.1.5.29.
Example: HCN2 of Strongylocentrotus purpuratus (Purple sea urchin) [Eukaryota, Metazoa, Echinodermata]
Substrates: calcium(2+), sodium(1+), potassium(1+)
Protein: HCN2 (Q45ZY2) - Hyperpolarization-gated and cyclic nucleotide regulated channel; Uncharacterized protein - Strongylocentrotus purpuratus (Purple sea urchin) - 7 TMS

1.A.1.5.34  Cyclic nucleotide-binding domain-containing protein, Cng-3, of 626 aas and 5 - 7 TMSs. It is essential for thermotolerance (Cho et al. 2004). CNG-3 is required in the AWC for adaptation to short (thirty minute) exposures of odor, and contains a candidate PKG phosphorylation site required to tune odor sensitivity (O'Halloran et al. 2017). Cyclic nucleotide-gated channel, CNG-3, determines the timing of transition of temperature preference after a shift in cultivation temperature (Aoki et al. 2018).
Example: Cng-3 of Caenorhabditis elegans [Eukaryota, Metazoa, Nematoda]
Substrates: potassium(1+)
Protein: cng-3 (Q7Z205) - Cyclic nucleotide-binding domain-containing protein - Caenorhabditis elegans - 4 TMS

1.A.1.5.35  The cyclic ABP-gated K+ channel, SthK of 430 aas and 6 TMSs in a 2 + 2 + 1 + P-loop +1 TMS arrangement. This channel and others have been studied by high-speed atomic force microscopy (HS-AFM) which has made it possible to characterized the conformational dynamics of single unlabeled transmembrane channels and transporters (Heath and Scheuring 2019). The signaling lipid phosphatidylinositol-4,5-bisphosphate (PIP2) regulates many ion channels and inhibits eukaryotic cyclic nucleotide-gated (CNG) channels while activating their relatives, the hyperpolarization-activated and cyclic nucleotide-modulated (HCN) channels. SthK shares features with CNG and HCN channels and is a model for this channel family. Thon et al. 2024 showed that SthK activity is inhibited by PIP2. A cryo-EM structure of SthK in nanodiscs revealed a PIP2-fitting density coordinated by arginine and lysine residues from the S4 helix and the C-linker, located between voltage-sensing and pore domains of adjacent subunits. Mutation of two arginine residues weakened PIP2 inhibition with the double mutant displaying insensitivity to PIP2.
Example: SthK of Spirochaeta thermophila [Bacteria, Spirochaetota]
Substrates: potassium(1+)
Protein: E0RR11 - Cyclic nucleotide-binding domain-containing protein - Spirochaeta thermophila (strain ATCC 49972 / DSM 6192 / RI 19.B1) - 3 TMS
Structures: 4D7S, 4D7T

1.A.1.5.36  Cyclic nucleotide-gated ion channel 17, CNGC17, of 720 aas and 6 TMSs. It forms a functional cation-translocating unit with AHAs that is activated by PSKR1/BAK1 and possibly other BAK1/RLK complexes (Ladwig et al. 2015) and is required for PSK-induced protoplast expansion.
Example: CNGC17 of Arabidopsis thaliana (Mouse-ear cress) [Eukaryota, Viridiplantae, Streptophyta]
Substrates: cation
Protein: CNGC17 (Q8L7Z0) - Cyclic nucleotide-gated ion channel 17 - Arabidopsis thaliana (Mouse-ear cress) - 6 TMS - Cell membrane / Multi-pass membrane protein

1.A.1.5.37  Cyclic GMP-gated ion channel β-subunit of 809 aas and 6 TMSs. It may function with CNGA3 (TC# 1.A.1.5.12), but it does not correct mutational defects in the S4 TMS of the α-subunit, CNGA3 (Faillace et al. 2004). CNGA3 and CNGB3 variants give rise to achromatopsia (Manav Yigit et al. 2025).
Example: CNGB3 of Homo sapiens [Eukaryota, Metazoa, Chordata]
Substrates: inorganic cation
Protein: CNGB3 (Q9NQW8) - Cyclic nucleotide-gated channel beta-3 - Homo sapiens (Human) - 6 TMS - Membrane / Multi-pass membrane protein

1.A.1.6.1  K+ channel, MthKArchaea MthK channel protein of Methanococcus jannaschii
Substrates: potassium(1+)
Protein: mvp (Q57603) - Hyperpolarization-activated voltage-gated potassium channel - Methanocaldococcus jannaschii (strain ATCC 43067 / DSM 2661 / JAL-1 / JCM 10045 / NBRC 100440) (Methanococcus jannaschii) - 7 TMS - Cell membrane / Multi-pass membrane protein
PMIDs: 12640457, 8688087, 12860407
Pfam: PF07885

1.A.1.6.2  
Substrates: cation
Protein: AEG18613.1

1.A.1.7.1  Tok1 outward rectifying K+ channel (transports K+ and Cs+) (Bertl et al., 2003) Yeast Tok1 outward rectifier K+ channel of Saccharomyces cerevisiae
Substrates: potassium(1+)
Protein: TOK1 (P40310) - Outward-rectifier potassium channel TOK1 - Saccharomyces cerevisiae (strain ATCC 204508 / S288c) (Baker's yeast) - 9 TMS - Membrane / Multi-pass membrane protein
PMIDs: 7651518, 8723646, 8626760, 7985424, 8641269, 16847258, 18407956
Pfam: PF07885

1.A.1.7.2  AtTPK4 two-pore K+ channel 4 (Becker et al., 2004). Asp86 and Asp200 are essential for K+ permeation as well as inward rectification (Marcel et al., 2010).
Example: AtTPK4 of Arabidopsis thaliana (AAP82009) [Plants]
Substrates: potassium(1+)
Protein: TPK4 (Q6X308) - Two-pore potassium channel 4 - Arabidopsis thaliana (Mouse-ear cress) - 4 TMS - Apical cell membrane / Multi-pass membrane protein
PMIDs: 11130712
Pfam: PF07885

1.A.1.7.3  The 2-pore (4TMS) outward rectifying K+ channel, KCO1. Possesses two tandem Ca2+-binding EF-hand motifs, and cytosolic free Ca2+ (~300nM) activates (Czempinski et al., 1997)
Example: KCO1 of Arabidopsis thaliana (Q8LBL1) [Plants]
Substrates: potassium(1+)
Protein: TPK1 (Q8LBL1) - Two-pore potassium channel 1 - Arabidopsis thaliana (Mouse-ear cress) - 4 TMS - Vacuole membrane / Multi-pass membrane protein
PMIDs: 9184204, 12148538, 9628582, 11500563, 11821043, 19376835
Pfam: PF07885

1.A.1.7.4  The two pore tonoplast TPK-type K+ channel; maintains K+ homeostasis in plant cells (Hamamoto et al., 2008); activated by 14-3-3 proteins (Latz et al., 2007).PlantTPK1 of Nicotiniana tobacum (A9QMN9)
Substrates: potassium(1+)
Protein: LOC107794777 (A9QMN9) - TPK1 - Nicotiana tabacum (Common tobacco) - 5 TMS - Cytoplasm
PMIDs: 18029350
Pfam: PF07885

1.A.1.7.5  Two-pore potassium channel 5 (AtTPK5) (Calcium-activated outward-rectifying potassium channel 5, chloroplastic) (AtKCO5). Reviewed by González et al. 2014.
Example: TPK5 of Arabidopsis thaliana [Eukaryota, Viridiplantae, Streptophyta]
Substrates: potassium(1+)
Protein: TPK5 (Q9S6Z8) - Two-pore potassium channel 5 - Arabidopsis thaliana (Mouse-ear cress) - 4 TMS - Vacuole membrane / Multi-pass membrane protein
PMIDs: 10617198, 11500563, 15505206, 16984403, 17764516
Pfam: PF07885

1.A.1.7.6  Potassium inward rectifier (Kir)-like channel 3 (AtKCO3)
Example: KCO3 of Arabidopsis thaliana [Eukaryota, Viridiplantae, Streptophyta]
Substrates: potassium(1+)
Protein: KCO3 (Q9XFR0) - Potassium inward rectifier (Kir)-like channel 3 - Arabidopsis thaliana (Mouse-ear cress) - 4 TMS - Vacuole membrane / Multi-pass membrane protein
PMIDs: 9679202, 11500563, 16984403, 17764516
Pfam: PF07885

1.A.1.7.7  Chloroplast thylakoid two-pore calcium and proton-activated K+ channel, TPK3 of 436 aas and 4 TMSs. Mediates ion counterbalancing, influencing photosynthetic llight utilization (Carraretto et al. 2013). Reviewed by González et al. 2014. This two-pore potassium channel modulates the proton motive force (pmf) necessary to convert photochemical energy into physiological functions. It mediates the potassium efflux from the thylakoid lumen required for the regulation of the transmembrane electrical potential, the enhancement of the pH gradient for ATP synthesis, the regulation of electron flow, and pH-mediated photoprotective responses (Carraretto et al. 2013). It has multiple functions under drought stress (Corti et al. 2023).
Example: TPK3 of Arabidopsis thaliana [Eukaryota, Viridiplantae, Streptophyta]
Substrates: potassium(1+)
Protein: TPK3 (Q9SVV6) - Two-pore potassium channel 3 - Arabidopsis thaliana (Mouse-ear cress) - 4 TMS - Vacuole membrane / Multi-pass membrane protein

1.A.1.7.8  Putative K+ channel of 96 aas nd 2 TMSs.
Example: K+ channel of Yellowstone lake phycodnavirus 2 [Viruses, Bamfordvirae, Nucleocytoviricota]
Substrates: potassium(1+)
Protein: YP_009174599.1 - hypothetical protein - Yellowstone lake phycodnavirus 2 - 3 TMS

1.A.1.7.9  Outward-rectifier potassium channel TOK1 of 699 aas and 8 TMSs in a 6 + 2 TMS arrangement, where a P-loop may exist between TMSs 5 and 6 as well as TMSs 7 and 8. The system has been characterized and compared with other fungal TOK channels by Lewis et al. 2020
Example: TOK1 of Neosartorya fumigata (Aspergillus fumigatus) [Eukaryota, Fungi, Ascomycota]
Substrates: potassium(1+)
Protein: Q6MY64 - Outward-rectifier potassium channel tok1 homologue, putative - Neosartorya fumigata - 8 TMS

1.A.1.7.10  TOK1 of 741 aas and 8 TMSs in a 6 + 2 TMS arrangement with P-loops between TMSs 5 and 6 as well as 7 and 8. It transports both Na+ and K+, and has been characterized by Lewis et al. 2020. See 1.A.7.1.1 for a more detailed description.
Example: TOK1 of Candida albicans (Yeast) [Eukaryota, Fungi, Ascomycota]
Substrates: sodium(1+), potassium(1+)
Protein: C0IRA7 - TOK potassium channel - Candida albicans (Yeast) - 10 TMS

1.A.1.8.1  TWIK-1 inward rectifier K+ channel (Enyedi and Czirják, 2010).
Example: TWIK-1 of Mus musculus [Mammals]
Substrates: potassium(1+)
Protein: Kcnk1 (O08581) - Potassium channel subfamily K member 1 - Mus musculus (Mouse) - 4 TMS - Membrane / Multi-pass membrane protein
Structures: 3ukm
PMIDs: 9013852, 9559671, 17114649
Pfam: PF07885

1.A.1.8.2  TASK-2 (KCNK5) two-pore domain, pH-sensitive, voltage-insensitive, outward rectifying K+ channel (K+ > Rb+ >> Cs+ > NH4+ > Na+ ≈ Li+) (Regulated [inhibited] by group 1 metabotropic glutamate receptors by inositol phosphates) (Chemin et al., 2003)MammalsTASK-2 of Homo sapiens
Substrates: lithium(1+), sodium(1+), potassium(1+), rubidium(1+), caesium(1+), ammonium
Protein: KCNK5 (O95279) - Potassium channel subfamily K member 5 - Homo sapiens (Human) - 5 TMS - Membrane / Multi-pass membrane protein
OMIM: 603493
PMIDs: 9812978, 18516069, 14574404, 15489334, 12851074, 18691976
Pfam: PF07885

1.A.1.8.3  The 2P-domain K+ channel, TWIK 2 (functions in cell electrogenesis (Patel et al., 2000).AnimalsTWIK2 of Homo sapiens (Q9Y257)
Substrates: potassium(1+)
Protein: KCNK6 (Q9Y257) - Potassium channel subfamily K member 6 - Homo sapiens (Human) - 6 TMS - Membrane / Multi-pass membrane protein
OMIM: 603939
PMIDs: 10359073, 10075682, 10887187, 15489334
Pfam: PF07885

1.A.1.8.4  Potassium channel subfamily K member 5, Kcnk5a, of 513 aas and 6 TMSs. It is 50% identical with the human ortholog. Genome analysis revealed that its genetic structure in the yellowfin seabream (Acanthopagrus latus) is influenced by a variety of factors including salinity gradients, habitat distance, and ocean currents (Wang et al. 2024)
Example: KCNK5A of Danio rerio (Zebrafish) (Brachydanio rerio) [Eukaryota, Metazoa, Chordata]
Substrates: potassium(1+)
Protein: kcnk5a (Q32PR9) - Potassium channel subfamily K member 5 - Danio rerio (Zebrafish) - 5 TMS - Membrane / Multi-pass membrane protein

1.A.1.9.1  TREK-1 K+ channel subunit (Regulated by group 1 metabotropic glutamate receptors and by diacylglycerols and phosphatidic acids) (Chemin et al., 2003). TREK-1, TREK-2 and TRAAK are all regulated by lysophosphatidic acid, converting these mechanogated, pH voltage-sensitive channels into leak conductances (Chemin et al., 2005). The mammalian K2P2.1 potassium channel (TREK-1, KCNK2) is highly expressed in excitable tissues, where it plays a key role in the cellular mechanisms of neuroprotection, anaesthesia, pain perception and depression (Cohen et at., 2008). Alternative translation initiation in rat brain yields K2P2.1 potassium channels permeable to sodium (Thomas et al. 2008).
Example: K2P2.1 of Rattus norvegicus (A3QR52) [Mammals, TREK-1 of Mus musculus (P97438)]
Substrates: potassium(1+)
Protein: Kcnk2 (P97438) - Potassium channel subfamily K member 2 - Mus musculus (Mouse) - 6 TMS - Membrane / Multi-pass membrane protein
Structures: 4twk, 6CQ6, 6CQ8, 6CQ9, 6V36, 6V37, 6V3C, 6V3I
PMIDs: 9003761, 10321245
Pfam: PF07885

1.A.1.9.2  KcnK3 K+ channel (TASK1, OAT1, TBAK1) (the K+ leak conductance). TASK1 and 3 may play a role in nontumorigenic primary hyperaldosteronism (Davies et al., 2008). AnimalsKcnK3 of Homo sapiens (AAG29340)
Substrates: potassium(1+)
Proteins: KCNK3 (O14649) - Potassium channel subfamily K member 3 - Homo sapiens (Human) - 5 TMS - Membrane / Multi-pass membrane protein; CAX1 (Q39253) - Vacuolar cation/proton exchanger 1 - Arabidopsis thaliana (Mouse-ear cress) - 10 TMS - Vacuole membrane / Multi-pass membrane protein
Structures: 6RV2, 6RV3, 6RV4
OMIM: 603220
PMIDs: 9312005, 10748056, 10321245, 11680614
Pfam: PF07885

1.A.1.9.3  Neuronal 2-P (4 TMS) domain K+ channel, TRAAK (stimulated by arachidonic acid and polyunsaturated fatty acids (Fink et al., 1998)AnimalsTRAAK of Mus musculus (O88454)
Substrates: potassium(1+)
Protein: Kcnk4 (O88454) - Potassium channel subfamily K member 4 - Mus musculus (Mouse) - 5 TMS - Membrane / Multi-pass membrane protein
Structures: 6PIS
PMIDs: 9628867, 10321245
Pfam: PF07885

1.A.1.9.4  Outward rectifying mechanosensitive 2-P (4 TMS) domain K+ channel, TREK-2 (KCNKA) (activated by membrane stretch, acidic pH, arachidonic acid and unsaturated fatty acids.)AnimalsTREK-2 of Rattus norvegicus (Q9JIS4)
Substrates: potassium(1+)
Protein: Kcnk10 (Q9JIS4) - Potassium channel subfamily K member 10 - Rattus norvegicus (Rat) - 6 TMS - Membrane / Multi-pass membrane protein
Structures: 4bw5
PMIDs: 10747911, 11897838
Pfam: PF07885

1.A.1.9.5  The TWiK family muscle K+ channel protein 18 (TWiK or Two-P domain K+ channel family) (controls muscle contraction and organismal movement; Kunkel et al., 2000)AnimalsTWK-18 of Caenorhabditis elegans (Q18120)
Substrates: potassium(1+)
Protein: twk-18 (Q18120) - TWiK family of potassium channels protein 18 - Caenorhabditis elegans - 5 TMS - Membrane / Multi-pass membrane protein
PMIDs: 11027209, 9851916, 17761667
Pfam: PF07885

1.A.1.9.6  The pH-sensitive 2 pore (4 TMS) K+ channel, TASK-4 (Expressed in liver, lung, pancreas and other tissues) (Decher et al., 2001). The response of the tandem pore potassium channel TASK-3 (K(2P)9.1) to voltage involves gating at the cytoplasmic mouth (Ashmole et al., 2009).
Example: TASK-4 of Homo sapiens (Q96T54) [Animals]
Substrates: potassium(1+)
Protein: KCNK17 (Q96T54) - Potassium channel subfamily K member 17 - Homo sapiens (Human) - 5 TMS - Membrane / Multi-pass membrane protein
OMIM: 607370
PMIDs: 11263999, 11248242, 12975309, 14574404, 15489334
Pfam: PF07885

1.A.1.9.7  Sup-9 K+ channel of 329 aas and 6 TMSs. It is involved in coordination of muscle contraction (de la Cruz et al. 2003). Activity is regulated by Sup-18 (de la Cruz et al. 2014) and by Unc-93 (TC# 2.A.1.5.8). It may also be regulated by Sup-10 (Q17374); it may be a suppressor of Unc-93 (de la Cruz et al., 2003). Mutation of a single residue promotes gating of this channel and of several vertebrate and invertebrate two-pore domain potassium channels (Ben Soussia et al. 2019).
Example: Sup-9 of Caenorhabditis elegans (O17185) [Eukaryota, Metazoa, Nematoda]
Substrates: potassium(1+)
Protein: sup-9 (O17185) - Two pore potassium channel protein sup-9 - Caenorhabditis elegans - 5 TMS - Membrane / Multi-pass membrane protein
PMIDs: 14534247, 9851916, 11301195
Pfam: PF07885

1.A.1.9.8  TWiK family of potassium channels protein 9
Example: twk-9 of Caenorhabditis elegans [Eukaryota, Metazoa, Nematoda]
Substrates: potassium(1+)
Protein: twk-9 (Q23435) - TWiK family of potassium channels protein 9 - Caenorhabditis elegans - 6 TMS - Membrane / Multi-pass membrane protein
PMIDs: 9851916, 15183729
Pfam: PF07885

1.A.1.9.9  TWiK family of potassium channels protein 12
Example: Twk-12 of Caenorhabditis elegans [Eukaryota, Metazoa, Nematoda]
Substrates: potassium(1+)
Protein: twk-12 (Q19907) - TWiK family of potassium channels protein 12 - Caenorhabditis elegans - 5 TMS - Membrane / Multi-pass membrane protein
PMIDs: 9851916, 17761667
Pfam: PF07885

1.A.1.9.10  Potassium channel subfamily K member 16 (2P domain potassium channel Talk-1) (TWIK-related alkaline pH-activated K+ channel 1) (TALK-1 or KCNK16) of 309 aas and 6 TMSs. It is an outward rectifying potassium channel that produces rapidly activating and non-inactivating outward rectifier K+ currents. Allosteric coupling between transmembrane segment 4 and the selectivity filter regulates gating by extracellular pH (Tsai et al. 2022).
Example: KCNK16 of Homo sapiens [Eukaryota, Metazoa, Chordata]
Substrates: potassium(1+)
Protein: KCNK16 (Q96T55) - Potassium channel subfamily K member 16 - Homo sapiens (Human) - 5 TMS - Membrane / Multi-pass membrane protein
PMIDs: 11263999, 12724142, 18516069, 14574404, 15489334
Pfam: PF07885

1.A.1.9.11  pH-dependent, voltage-insensitive, background potassium channel protein involved in maintaining the membrane potential, KCNK9, K2P9.1 or TASK3 (TASK-3) of 374 aas (Huang et al. 2011). Terbinafine is a selective activator of TASK3 (Wright et al. 2017). The response of the tandem pore potassium channel TASK-3 to voltage involves gating at the cytoplasmic mouth (Ashmole et al., 2009). TASK-3 is involved in several physiological and pathological processes including sleep/wake control, cognition and epilepsy (Tian et al. 2019). N-(2-((4-nitro-2-(trifluoromethyl)phenyl)amino)ethyl)benzamide (NPBA) is an activator (Tian et al. 2019). KCC2 regulates neuronal excitability and hippocampal activity via interaction with Task-3 channels (Goutierre et al. 2019). A biguanide compound, CHET3, is a highly selective allosteric activator, and TASK-3 is a druggable target for treating pain (Liao et al. 2019). This channel may be present in mitochondria (Parrasia et al. 2019). Differential hydroxymethylation levels in the DNA of patient-derived neural stem cells implicated altered cortical development in bipolar disorder syndrome possibly altering KCNK9 expression (Kumar et al. 2023).
Example: KCNK9 or TASK3 of Homo sapiens [Eukaryota, Metazoa, Chordata]
Substrates: potassium(1+)
Protein: KCNK9 (Q9NPC2) - Potassium channel subfamily K member 9 - Homo sapiens (Human) - 6 TMS - Cell membrane / Multi-pass membrane protein
Structures: 3P1N, 3P1O, 3P1P, 3P1Q, 3P1R, 3P1S, 3SMK, 3SML, 3SMM, 3SMN, 3SMO, 3SPR, 3UX0, 4FR3, 3SP5, 6GHP

1.A.1.9.12  Potassium channel subunit of 330 aas. No channel activity was observed in heterologous systems. It probably needs to associate with other proteins (i.e., KCNK3 and KCNK9) to form a functional channel (Huang et al. 2011).
Example: KCNK15 of Homo sapiens [Eukaryota, Metazoa, Chordata]
Substrates: potassium(1+)
Protein: KCNK15 (Q9H427) - Potassium channel subfamily K member 15 - Homo sapiens (Human) - 5 TMS - Membrane / Multi-pass membrane protein

1.A.1.9.13  The Kcnk10a (TREK-2A) K+ channel of 569 aas and 6 TMSs. It localizes in the brain and seems to regulate reproduction (Loganathan et al. 2017).
Example: TREK-2A of Danio rerio (Zebrafish) (Brachydanio rerio) [Eukaryota, Metazoa, Chordata]
Protein: kcnk10a (A3QJX1) - Potassium channel protein TREK2A - Danio rerio (Zebrafish) - 5 TMS

1.A.1.9.14  Open rectifier K+ channel 1, isoform D of 1001 aas and 6 TMSs, Ork1.
Example: ORK1 of Drosophila melanogaster (Fruit fly) [Eukaryota, Metazoa, Arthropoda]
Substrates: potassium(1+)
Protein: Ork1 (X2JD82) - Open rectifier K[+] channel 1, isoform D - Drosophila melanogaster (Fruit fly) - 5 TMS

1.A.1.10.1  Voltage-sensitive Na+ channel, NaV1.7 (Cox et al., 2006). The human orthologue, SCN3A when mutated causes cryptogenic pediatric partial epilepsy (Holland et al., 2008) Animals Voltage-sensitive Na+ channel of Rattus norvegicus
Substrates: sodium(1+)
Protein: Scn3a (P08104) - Sodium channel protein type 3 subunit alpha - Rattus norvegicus (Rat) - 22 TMS - Membrane / Multi-pass membrane protein
Structures: 1QG9
PMIDs: 2449363
Pfam: PF00520, PF06512

1.A.1.10.2  Na+ channel, α-subunit, SCAP1 MetazoaSCAP1 from Aplysia californica (P90670)
Substrates: sodium(1+)
Protein: P90670 - SCAP1 - Aplysia californica (California sea hare) - 22 TMS - Membrane / Multi-pass membrane protein
PMIDs: 9115644
Pfam: PF00520, PF06512

1.A.1.10.3  Ca2+-regulated heart Na+ channel, Nav1.5 (COOH terminus functions in the control of channel inactivation and in pathologies caused by inherited mutations that disrupt it (Glaaser et al., 2006)); regulated by ProTx-II Toxin (Smith et al., 2007), telethonin, the titin cap protein; 167aas; secreted protein; O15273) (Mazzone et al., 2008), and the Mog1 protein, a central component of the channel complex (Wu et al., 2008). Nav1.5, the principal Na+ channel in the heart, possesses an ankyrin binding site; direct interaction with ankyrin-G is required for the expression of Nav1.5 at the cardiomyocyte cell surface (Bennett and Healy, 2008; Lowe et al., 2008). Mutations cause type 3 long QT syndrome and type 1 Brugada syndrome, two distinct heritable arrhythmia syndromes (Mazzone et al., 2008).Animals (Homo sapiens)Nav1.5 of Homo sapiens (2016 aas; Q14524)
Protein: SCN5A (Q14524) - Sodium channel protein type 5 subunit alpha - Homo sapiens (Human) - 18 TMS - Membrane / Multi-pass membrane protein
Structures: 2KBI, 2L53, 4DCK, 4DJC, 4JQ0, 4OVN, 5DBR, 6MUD
OMIM: 108770, 113900, 272120, 600163, 601144, 601154, 603829, 603830, 608567
PMIDs: 1309946, 12358675, 14500339, 12454206, 16115203, 16641997, 15489334, 15217910, 15548568, 16054936, 19666841, 19376164, 19027780, 7889574, 8541846, 7651517, 9686753, 9506831, 10627139, 9521325, 10508990, 10690282, 10377081, 10532948, 10590249, 10471492, 10618304, 10973849, 10940383, 10911008, 11304498, 11410597, 11748104, 11710892, 11234013, 12106943, 11804990, 11889015, 11901046, 11997281, 11823453, 12471205, 12051963, 12209021, 12193783, 12522116, 12574143, 12673799, 12569159, 14523039, 15023552, 15466643, 15338453, 15579534, 16266370, 15851320, 16325048, 16616735, 16922724, 17081365, 18708744, 17198989, 18060054, 18341814, 18616619, 18456723, 18252757, 18599870, 18378609, 18929331, 18848812, 18929244, 18451998, 18368697, 18596570, 19056759, 19302788, 19251209, 19272188
Pfam: PF00520, PF06512

1.A.1.10.4  The skeletal muscle Na+ channel, NaV1.4 (mutations in the S4 segment cause hypokalemic periodic paralysis; Sokolov et al., 2007). Also causes myotonia; regulated by calmodulin which binds to the C-terminus of Nav1.4 (Biswas et al., 2008). AnimalsNaV1.4 of Homo sapiens (P35499)
Substrates: sodium(1+)
Protein: SCN4A (P35499) - Sodium channel protein type 4 subunit alpha - Homo sapiens (Human) - 18 TMS - Membrane / Multi-pass membrane protein
Structures: 6AGF, 6MBA, 6MC9
OMIM: 168300, 170400, 170500, 603967, 608390
PMIDs: 1315496, 1310396, 12766226, 1339144, 16625196, 1310898, 1659948, 1659668, 1338909, 1316765, 8388676, 8308722, 8242056, 8058156, 7695243, 8580427, 9392583, 10369308, 10218481, 10599760, 10727489, 10851391, 10944223, 11558801, 11591859, 15596759, 15790667, 16786525, 16832098, 18162704, 17212350, 17998485, 18203179, 18046642, 18690054, 18166706, 19015483, 18337100, 19118277, 19077043
Pfam: PF00520, PF06512

1.A.1.10.5  Voltage-sensitive Na+ channel, type 9, α-subunit, Nav1.7 or SCN9A (orthologous to 1.A.1.10.1). Loss of function results in a channelopathy that causes the congenital inability to experience pain (Cregg et al., 2010). An S241T mutation causes inherited erythromelalgia IEM; erythermalgia, an autosomal dominant neuropathy characterized by burning pain in the extremities in response to mild warmth (due to altered gating) (Lampert et al., 2006; Drenth and Waxman, 2007). Gain-of-function mutations in the Na(v)1.7 channel lead to DRG neuron hyperexcitability associated with severe pain, whereas loss of the Na(v)1.7 channel in patients leads to indifference to pain (Dib-Hajj et al., 2007). Blocked by 1-benzazepin-2-one (Kd = 1.6 nM) (Williams et al., 2007). Mutations in the Nav1.7 Na+ channel α-subunit give rise to familial pain syndromes (Fischer and Waxman, 2010).
Example: Nav1.7 of Homo sapiens (Q15858) [Animals]
Substrates: sodium(1+)
Protein: SCN9A (Q15858) - Sodium channel protein type 9 subunit alpha - Homo sapiens (Human) - 22 TMS - Membrane / Multi-pass membrane protein
Structures: 5EK0, 6J8G, 6J8H, 6J8I, 6J8J, 6N4Q, 6N4R, 6NT3, 6NT4, 6VXO, 6W6O
OMIM: 133020, 167400, 243000, 603415
PMIDs: 7720699, 17167479, 15302875, 14985375, 9169448, 15178348, 17924679, 15385606, 16216943, 15958509, 17145499, 16702558
Pfam: PF00520, PF06512

1.A.1.10.6  Tetrodotoxin-resistant voltage-gated Na+ channel of dorsal ganglion sensory neurons, Nav1.8 (Akopian et al., 1996). Essential for pain at low temperatures (Zimmermann et al., 2007). Nav1.8 is the sole electrical impulse generator in a nociceptor that transmits information to the central nervous system. AnimalsNav1.8 of Rattus norvegicus (Q62968)
Substrates: sodium(1+)
Protein: Scn10a (Q62968) - Sodium channel protein type 10 subunit alpha - Rattus norvegicus (Rat) - 20 TMS - Membrane / Multi-pass membrane protein
PMIDs: 8538791, 8626372, 15178439, 15047701, 9450690, 11487631, 12050667, 12591166, 12514212
Pfam: PF00520, PF06512

1.A.1.10.7  Voltage-sensitive Na+ channel, Nav1.1 or SCN1A (causes epilepsy when mutated) (Rusconi et al., 2007).AnimalsNav1.1 of Homo sapiens (P35498)
Substrates: sodium(1+)
Protein: SCN1A (P35498) - Sodium channel protein type 1 subunit alpha - Homo sapiens (Human) - 25 TMS - Membrane / Multi-pass membrane protein
OMIM: 182389, 604233, 604403, 607208, 609634
PMIDs: 10742094, 15815621, 8062593, 1317301, 11254444, 11254445, 11359211, 11524484, 11756608, 12083760, 12566275, 12919402, 12754708, 14672992, 12610651, 12821740, 14504318, 14738421, 15525788, 15087100, 15715999, 16054936, 15944908, 16326807, 15694566, 17347258, 17507202, 18413471, 19332696
Pfam: PF00520, PF06512

1.A.1.10.8  The Voltage-gated Na+ channel α-subunit, Nav1.6, encoded by the Scn8a gene which when defective gives rise to the ENU-induced neurological mutant ataxia3 which gives rise to ataxia, tremors, and juvenile lethality. 75% identical to 1.A.1.10.7. Nav1.6 is the dendritic, voltage-gated sodium channel (responsible for dendritic excitability (Lorincz and Nusser, 2010)).
Example: Nav1.6 of Homo sapiens (Q9UQD0) [Animals]
Substrates: sodium(1+)
Protein: SCN8A (Q9UQD0) - Sodium channel protein type 8 subunit alpha - Homo sapiens (Human) - 20 TMS - Cytoplasmic vesicle
OMIM: 600702
PMIDs: 9295353, 9828131, 19136557, 16541075
Pfam: PF00520, PF00612, PF06512

1.A.1.10.9  The voltage-gated Na+ channel α-subunit, Nav1.9. It is present in excitable membranes and is resistant to tetrodotoxin and saxitoxin (Bosmans et al., 2011). The mutation, S360Y, makes NaV1.9 channels sensitive to tetrodotoxin and saxitoxin, and the unusual slow open-state inactivation of NaV1.9 is mediated by the isoleucine-phenylalanine-methionine inactivation motif located in the linker connecting domains III and IV (Goral et al. 2015). Gain-of function mutations can lead to heritable pain disorders, and painful small-fibre neuropathy (Han et al. 2016). It is a threshold channel that regulates action potential firing, and is preferentially expressed in myenteric neurons, the small-diameter dorsal root ganglion (DRG) and trigeminal ganglion neurons including nociceptors. There is a monogenic Mendelian link of Nav1.9 to human pain disorders including episodic pain due to a N816K mutation (Huang et al. 2019). The human neuronal sodium channel Nav1.9 is inhibitied by ACEA (arachidonyl-2-chloroethylamide), an analogue of anandamide (Marchese-Rojas et al. 2022). .
Example: Nav1.9 of Homo sapiens (Q9UI33) [Eukaryota, Metazoa, Chordata]
Substrates: sodium(1+)
Protein: SCN11A (Q9UI33) - Sodium channel protein type 11 subunit alpha - Homo sapiens (Human) - 23 TMS - Membrane / Multi-pass membrane protein
PMIDs: 10580103, 10623608, 12384689, 16641997, 15302875, 12536125
Pfam: PF00520, PF06512

1.A.1.10.10  The insect (cockroach) Na+ channel. Batrachotoxin, pyrethroids, and BTG 502 share overlapping binding sites (Du et al., 2011). Insecticides tagetting Na+ channels include indoxacarb and metaflumizone (Casida and Durkin 2013). They preferably bind to and trap sodium channels in the slow-inactivated non-conducting state, a mode of action similar to that of local anesthetics (Jiang et al. 2015). Asp802 is involved in gating and action, but not binding, of pyrethroid insecticides (Du et al. 2010).
Example: Na+ channel of Blattella germanica (O01307) [Eukaryota, Metazoa, Arthropoda]
Substrates: sodium(1+)
Protein: O01307 - Para sodium channel - Blattella germanica (German cockroach) - 22 TMS - Membrane / Multi-pass membrane protein
PMIDs: 9066120
Pfam: PF11933, PF00520, PF06512

1.A.1.10.11  Sodium channel of 2215 aas and 24 TMSs, VmNa. An L925V mutation in the channel domain renders the honey bee mites resistant to pyrethroids such as tau- fluvalinate and flumethrin (González-Cabrera et al. 2013).
Example: VmNa of Varroa destructor [Eukaryota, Metazoa, Arthropoda]
Substrates: sodium(1+)
Protein: Q86D77 - Sodium channel protein - Varroa destructor (honeybee mite) - 17 TMS

1.A.1.10.12  Type 2 Na+ channel, SCN2A or NaV1.2, of 2,005 aas and 24 TMSs. Mutations give rise to epileptic encephalophathy, Ohtahara syndrome (Nakamura et al. 2013). They may also give rise to autism (ASD) (Tavassoli et al. 2014). This protein is orthologous to the rat Na+ channel, TC# 1.A.1.10.1 and very similar to the type 1 Na+ channel (1.A.1.10.7). NaV1.2 has a single pore-forming alpha-subunit and two transmembrane beta-subunits. Expressed primarily in the brain, NaV1.2 is critical for initiation and propagation of action potentials. Milliseconds after the pore opens, sodium influx is terminated by inactivation processes mediated by regulatory proteins including calmodulin (CaM). Both calcium-free (apo) CaM and calcium-saturated CaM bind tightly to an IQ motif in the C-terminal tail of the alpha-subunit. Thermodynamic studies and solution structure (2KXW) of a C-domain fragment of apo 13C,15N- CaM (CaMC) bound to an unlabeled peptide with the sequence of the rat NaV1.2 IQ motif showed that apo CaMC (a) was necessary and sufficient for binding, and (b) bound more favorably than calcium-saturated CaMC. CaMN apparently does not influence apo CaM binding to NaV1.2IQp (Mahling et al. 2017). The phenotypic spectrum of SCN2A-related epilepsy is broad, ranging from benign epilepsy in neonate and infancy to severe epileptic encephalopathy. Oxcarbazepine and valproate are the most effective drugs in epilepsy patients with SCN2A variants. Sodium channel blockers often worsen seizures in patients with seizure onset beyond 1 year of age. Abnormal brain MRI findings and de novo variations are often related to poor prognosis. Most SCN2A variants located in transmembrane regions were related to patients with developmental delay (Zeng et al. 2022). The beta4-subunit and PRRT2 form a push-pull system that finely tunes the membrane expression and function of NaV channels and the intrinsic neuronal excitability (Valente et al. 2022). Icariin can be used to treat epilepsy by inhibiting neuroinflammation via promoting microglial polarization to the M2 phenotype (Wang et al. 2023). Scn2a gene knockouts with a substantial reduction of voltage-gated sodium channel Nav 1.2 expression have been isolated (Eaton et al. 2021). 4-azaindole derivatives are selective Nav1.2 inhibitors with potent antiepileptic activity and low neurotoxicity (Lou et al. 2025). Piperine derivatives are potent analogs with anti-inflammation pain and urate-lowering effects (Liu et al. 2025). The spectrum of developmental impairments and adaptive function in SCN2A-related disorders is extremely broad. Phenotypic subgroups provide prognostic information and critically inform clinical trial design (Goad et al. 2025).
Example: SCN2A of Homo sapiens [Eukaryota, Metazoa, Chordata]
Substrates: sodium(1+)
Protein: SCN2A (Q99250) - Sodium channel protein type 2 subunit alpha - Homo sapiens (Human) - 20 TMS - Membrane / Multi-pass membrane protein
Structures: 2KAV, 4JPZ, 4RLY, 6BUT, 6J8E

1.A.1.10.13  Voltage-sensitive Na+ channel of 2821 or 2844 aas (see Uniprot Q9W0Y8) aas and 24 TMSs (Cohen et al. 2009). Pyrethroid, an insecticide, binds to insect Na+ channels at two sites called pyrethroid,receptors, PyR1 (initial) and PyR2, located in the domain interfaces II/III and I/II, respectively, and binding residues have been identified (Du et al. 2015). It's homologue in honeybees, CaV4, has distinct permeation, inactivation, and pharmacology from homologous NaV channels (Bertaud et al. 2024). Specifically, honeybee CaV4 has distinct permeation, being specific for Ca2+, and exhibits inactivation, and pharmacology differing from homologous NaV channels (Bertaud et al. 2024).
Example: Na+ channel of Drosophila melanogaster [Eukaryota, Metazoa, Arthropoda]
Substrates: sodium(1+)
Protein: NaCP60E (Q9W0Y8) - Sodium channel protein 60E - Drosophila melanogaster (Fruit fly) - 21 TMS - Membrane / Multi-pass membrane protein